Caption: Induction of gamma-globin gene expression via GPCR signaling and NO-cGMP pathway. Stimulation of GPCRs (PTGDR and PTGER1) in the plasma membrane leads to activation of NO-cGMP pathway via G proteins that connect the receptors to enzymes adenylyl cyclase or ionic conductance channels generating second messengers’ cAMP and Ca2+. PKA – cAMP dependent protein kinase; CaM – calmodulin; CRE - cAMP response element; (+p) phosphorylation, → stimulation, →O - translocation, ▲- experimentally documented hydroxycarbamide induction.
Paper: Globin gene expression in correlation with G protein-related genes during erythroid differentiation. Vladan P Čokić, et al. BMC Genomics. 2013;14:116-116. PMC3602204, F6
Pathway figure: Induction of gamma-globin gene expression via GPCR signaling and NO-cGMP pathway
